MNXR120039: sphingolipid 8-(E/Z)-desaturase

Reaction: an (8Z)-4-hydroxy-sphing-8-enine-ceramide (MNXM167002) + 2 an oxidized b-type cytochrome (MNXM726594) + 2 H2O (WATER) = 2 a reduced b-type cytochrome (MNXM726611) + a phytoceramide (MNXM729910) + O2 (MNXM735438)
Not balanced or not checked.
Compounds:
- an (8Z)-4-hydroxy-sphing-8-enine-ceramide (MNXM167002; metacycM:4-Hydroxysphing-8Z-enine-ceramides), C19H35NO4*2, charge 0, SMILES [*]CCCCCCCCC/C=C\CCC[C@@H](O)[C@@H](O)[C@H](CO)NC([*])=O
- an oxidized b-type cytochrome (MNXM726594; metacycM:Cytochromes-B-Oxidized), C34H30FeN4O4*, charge -1, SMILES [*][Fe-]123N4C5=CC6=[N+]1C(=CC1=C(C=C)C(C)=C(C=C7C(C)=C(CCC(=O)[O-])C(=[N+]72)C=C4C(CCC(=O)[O-])=C5C)N13)C(C)=C6C=C
- H2O (WATER; mnx:WATER), H2O, charge 0, SMILES [H]O[H]
- a reduced b-type cytochrome (MNXM726611; metacycM:Cytochromes-B-Reduced), C34H30FeN4O4*, charge -2, SMILES [*][Fe-2]123N4C5=CC6=[N+]1C(=CC1=C(C=C)C(C)=C(C=C7C(C)=C(CCC(=O)[O-])C(=[N+]72)C=C4C(CCC(=O)[O-])=C5C)N13)C(C)=C6C=C
- a phytoceramide (MNXM729910; metacycM:Phytoceramides), C19H37NO4*2, charge 0, SMILES [*]CCCCCCCCCCCCCC[C@@H](O)[C@@H](O)[C@H](CO)NC([*])=O
- O2 (MNXM735438; chebi:15379), O2, charge 0, SMILES O=O
EC numbers: 1.14.19.29 (sphingolipid 8-(E/Z)-desaturase)

The same reaction in each source database:
- MetaCyc RXN-16375: a phytoceramide + dioxygen + 2 a ferrocytochrome b5 + 2 H+ => an (8Z)-4-hydroxy-sphing-8-enine-ceramide + 2 a ferricytochrome b5 + 2 H2O
